Compound: Clemastine
KEGG compound C06913

Properties
  Formula: C21H26ClNO
  Exact mass: 343.1703
  Mol weight: 343.89

Comment
  Same as: D03535

Cross-references
  CAS: 15686-51-8
  PubChem: 9130
  NIKKAJI: J9.658J
